Organism: Homo sapiens

Regulation collected from pathway and interaction resources:
1. CTNNB1 (Catenin beta-1) induces transcription of [this gene product] [TransmiR; PMID 20372961]
2. EGR1 (Early growth response protein 1) regulates transcription of [this gene product] [TransmiR; PMID 20811575]
3. GATA2 (Endothelial transcription factor GATA-2) induces transcription of [this gene product] [TransmiR; PMID 27780851]
4. GATA6 (Transcription factor GATA-6) represses transcription of [this gene product] [TransmiR; PMID 25950484]
5. LEF1 (Lymphoid enhancer-binding factor 1) induces transcription of [this gene product] [TransmiR; PMID 20372961]

Target: hsa-miR-30e-5p;hsa-miR-30e
Identifier: MIMAT0000692